Pathway figure: Clinical Pharmacy Initiatives Contribute to the Excellent Efficacy of the Dabrafenib/Trametinib Combination for Iodine-Refractory Thyroid Carcinoma: A Case Report
Paper: Clinical Pharmacy Initiatives Contribute to the Excellent Efficacy of the Dabrafenib/Trametinib Combination for Iodine-Refractory Thyroid Carcinoma: A Case Report. Charlotte Donzé, et al. Medicina (Kaunas). 2024 Jul;60(7). PMC11278742, F6
Text mining of the figure suggests these Homo sapiens genes: KRAS, HRAS, NRAS, MTG1, SHC1, SHC2, SHC3, SHC4, XYLT2, SOS1, SOS2, GRB2, H1-2, MYC, ZHX2, ARAF, BRAF, RAF1, EPHB2, MAPK1, MAPK3, MAP2K7, MAP2K1, MAP2K2

Caption: Intracellular MAPK signaling pathway inhibited by the dabrafenib and trametinib combination
